Organism: Homo sapiens

Regulation collected from pathway and interaction resources:
- CAMK2A (Calcium/calmodulin-dependent protein kinase type II subunit alpha) inhibits [this gene product] [SIGNOR; PMID 27477489]
- EGFR (Epidermal growth factor receptor) acts on [this gene product] [DOMINO, PhosphoPoint, SPIKE; PMID 16273093]
- ERBB2 (Receptor tyrosine-protein kinase erbB-2) acts on [this gene product] [DOMINO, PhosphoPoint, SPIKE; PMID 16273093]
- ERBB4 (Receptor tyrosine-protein kinase erbB-4) acts on [this gene product] [DOMINO, PhosphoPoint, SPIKE; PMID 16273093]
- AR (Androgen receptor) regulates transcription of [this gene product] [HOCOMOCO, HTRIdb, ReMap, DoRothEA confidence C; PMID 20610535]
- Binding partners, no direction known: ITGB1 [DOMINO, SPIKE; PMID 12606711]; ITGB3 [DOMINO, SPIKE; PMID 12606711]; ITGB7 [DOMINO, SPIKE; PMID 12606711]

Intercellular roles and location: intracellular
SIGNOR pathways: Glutamatergic synapse

Target: ANKS1B
Identifier: Q7Z6G8
Protein name: Ankyrin repeat and sterile alpha motif domain-containing protein 1B